Diflunisal
Mus musculus, Comparative Toxicogenomics Database, MeSH D004061

Diflunisal results in increased expression of mRNA:
- Slc6a8 (PMID 29901742)
